Rgs10 (MGI:MGI:1915115)
Organism: Mus musculus
Type: Gene Ontology causal activity model

Annotated activities:
- Rgs10 has protein binding; input Dusp6 [PMID 15284227]